The neuro-glial coagulonome: the thrombin receptor and coagulation pathways as major players in neurological diseases.
The neuro-glial coagulonome: the thrombin receptor and coagulation pathways as major players in neurological diseases. Shany G. Gofrit, et al. Neural Regen Res. 2019 Dec;14(12):2043-2053. PMC6788244, F1

The neuro-glial coagulonome (NG-coagulonome) in the peripheral nervous system (PNS) and central nervous system (CNS).(A) The NG-coagulonome in the PNS: Schwann cells modulate nerve function in the PNS by secretion of coagulation factors and inhibitors and expression of corresponding receptors. NOR: Schwann cells microvilli at the NOR express protease activating receptor 1 (PAR1). High levels of thrombin activate PAR1 and cause conduction block, whereas low levels activate PAR1 via the endothelial protein C receptor (EPCR) pathway, inducing a neuroprotective phenotype in Schwann cells. Tissue factor binds FVIIa which cleave FX to generate FXa. Levels of FXa and activated protein C (aPC) rises after injury, modulate activation of prothrombin to thrombin. The Schwann secretes PN1 in electrical activity dependent manner which inhibits thrombin. Thrombin inhibition supports neuroregenerative processes. FVIIa potentially binds EPCR as well, suggesting fine balance between the different modes of PAR1 activation. Myelin expresses the adhesion protein neurofascin 155 (NF155) which connects it to the axons via caspr. This structure is disturbed by thrombin. DRG: Satellite cells at the DRG express PAR1 and neurons express PAR1, 2 and 4. PAR1 is elevated in diseases involving peripheral neuropathy such as human immunodeficiency virus (HIV). The complex of tissue plasminogen activator (tPA) and annexin A2 (ANXA2) is expressed on the DRG cells and associated with chronic pain. This suggests a local production of plasmin which is another PAR1 activating protease. Thrombin is inhibited by PN1 which is secreted from glia cells and counteracts the detrimental PAR1 activation. NMJ: Both muscle fibers and Schwann express PAR1 and secrete thrombin. Electrical activity induces thrombin secretion which leads to synaptic elimination. This is prevented by secretion of the thrombin inhibitors such as anti-thrombin (AT) and PN1 from glia cells mainly. (B) The known NG-coagulonome in the CNS: Astrocytes modulate nerve conduction in the CNS at the NOR and at the synapse. NOR: Peri-nodal astrocytes express PAR1, implying its role in nerve conduction. Thrombin cleaves NF155 thus, induces neurodegeneration. Protease nexin (PN)1 is secreted from astrocytes by exocytosis and modulate thrombin depended proteolysis of NF155. PN2 and AT are assumed to be secreted from astrocytes as well. These thrombin inhibitors are part of a feedback loop opposing thrombin damage seen in disease models such as experimental autoimmune encephalomyelitis (EAE). Synapse: Astrocyte’s PAR1 activation by thrombin depolarizes the synapse, whereas depolarization itself releases thrombin from the astrocyte. High levels of thrombin following injury activates PAR1 and lead to the secretion of glutamate, thus activating N-methyl-D-aspartic acid receptor (NMDAR). NMDAR is localized to all of the three partite synapse components. Its activation creates slow long term potentiation (LTP) which changes synaptic plasticity. NOR: node of Ranvier; DRG: dorsal root ganglia; NMJ: neuromuscular junction. Created with BioRender.com.
